Organism: Eremothecium gossypii (strain ATCC 10895 / CBS 109.51 / FGSC 9923 / NRRL Y-1056) (Yeast) (Ashbya gossypii)

Member: Phosphatidylethanolamine N-methyltransferase, gene CHO2 (AFR110C), UniProt Q754G0, EC 2.1.1.17
  a 1,2-diacyl-sn-glycero-3-phosphoethanolamine + S-adenosyl-L-methionine = a 1,2-diacyl-sn-glycero-3-phospho-N-methylethanolamine + S-adenosyl-L-homocysteine + H(+) [RHEA:11164]
  Location: Endoplasmic reticulum membrane; Multi-pass membrane protein
  Function: Catalyzes the first step of the methylation pathway of phosphatidylcholine biosynthesis, the SAM-dependent methylation of phosphatidylethanolamine (PE) to phosphatidylmonomethylethanolamine (PMME).
  Evidence for the pathway: by sequence model

Pathway: phosphatidylcholine biosynthesis (phospholipid metabolism) in Eremothecium gossypii (strain ATCC 10895 / CBS 109.51 / FGSC 9923 / NRRL Y-1056) (Yeast) (Ashbya gossypii).
